bisphenol F
organism not stated, Comparative Toxicogenomics Database, MeSH C000611646

Bisphenol F results in decreased activity of protein:
- SLCO1C1 (PMID 38761188)

Bisphenol F results in increased activity of protein:
- THRA (PMID 26916392)

Interactions in context:
- bisphenol F inhibits the reaction [SLCO1C1 protein results in increased uptake of Thyroxine] (PMID 38761188)
